Glutaminyl-peptide cyclotransferase (gene QPCT, UniProt Q16769, HMDBP00692, locus 2p22.2); also called EC, Glutaminyl cyclase, Glutaminyl-tRNA cyclotransferase, Glutamyl cyclase, QC, sQC

Organism: Homo sapiens
EC: 2.3.2.5
Location: Cytoplasmic
General function: Involved in peptidase activity
Specific function: Responsible for the biosynthesis of pyroglutamyl peptides. Has a bias against acidic and tryptophan residues adjacent to the N-terminal glutaminyl residue and a lack of importance of chain length after the second residue. Also catalyzes N-terminal pyroglutamate formation. In vitro, catalyzes pyroglutamate formation of N-terminally truncated form of APP amyloid-beta peptides [Glu-3]-beta-amyloid. May be involved in the N-terminal pyroglutamate formation of several amyloid-related plaque-forming peptides.
Domains: Peptidase_M28 (PF04389)

Reactions:
L-glutaminyl-peptide = 5-oxoprolyl-peptide + Ammonia (experimental data)

Associated metabolites:
Pyroglutamic acid; L-Cysteine; gamma-Glutamylcysteine; Ammonia; N-Acetylhistamine

Gene Ontology:
Biological process: proteolysis; peptidyl-pyroglutamic acid biosynthetic process, using glutaminyl-peptide cyclotransferase
Cellular component: extracellular region
Function: catalytic activity; hydrolase activity; peptidase activity
Molecular function: zinc ion binding; metal ion binding; glutaminyl-peptide cyclotransferase activity; peptidase activity
Process: proteolysis; macromolecule metabolic process; protein metabolic process; metabolic process

References:
PMID 15815621, PMID 15489334, PMID 7999256, PMID 15063747, PMID 16135565